Isopentenyl diphosphate biosynthesis via DXP pathway in Helicobacter hepaticus (strain ATCC 51449 / 3B1)

Class: Isoprenoid biosynthesis

Sub-pathway: isopentenyl diphosphate from 1-deoxy-D-xylulose 5-phosphate
Step 1 of 6: 1-deoxy-D-xylulose 5-phosphate reductoisomerase, gene dxr (HH_0524), UniProt Q7VIT0, EC 1.1.1.267
  1-deoxy-D-xylulose 5-phosphate + NADPH + H(+) => 2-C-methyl-D-erythritol 4-phosphate + NADP(+) [RHEA:13717]
  Cofactors: Mg(2+), Mn(2+)
  Evidence for the pathway: by sequence model
Step 2 of 6: Bifunctional enzyme IspD/IspF, gene ispDF (HH_1582), UniProt Q7VFU3, EC 2.7.7.60, 4.6.1.12
  2-C-methyl-D-erythritol 4-phosphate + CTP + H(+) = 4-CDP-2-C-methyl-D-erythritol + diphosphate [RHEA:13429]
  4-CDP-2-C-methyl-D-erythritol 2-phosphate = 2-C-methyl-D-erythritol 2,4-cyclic diphosphate + CMP [RHEA:23864]
  Cofactors: a divalent metal cation
  Function: Bifunctional enzyme that catalyzes the formation of 4-diphosphocytidyl-2-C-methyl-D-erythritol from CTP and 2-C-methyl-D-erythritol 4-phosphate (MEP) (IspD), and catalyzes the conversion of 4-diphosphocytidyl-2-C-methyl-D-erythritol 2-phosphate (CDP-ME2P) to 2-C-methyl-D-erythritol 2,4-cyclodiphosphate (ME-CPP) with a corresponding release of cytidine 5-monophosphate (CMP) (IspF).
  Evidence for the pathway: by sequence model
Step 4 of 6: Bifunctional enzyme IspD/IspF, gene ispDF (HH_1582), UniProt Q7VFU3, EC 2.7.7.60, 4.6.1.12
  2-C-methyl-D-erythritol 4-phosphate + CTP + H(+) = 4-CDP-2-C-methyl-D-erythritol + diphosphate [RHEA:13429]
  4-CDP-2-C-methyl-D-erythritol 2-phosphate = 2-C-methyl-D-erythritol 2,4-cyclic diphosphate + CMP [RHEA:23864]
  Cofactors: a divalent metal cation
  Evidence for the pathway: by sequence model
Step 5 of 6: 4-hydroxy-3-methylbut-2-en-1-yl diphosphate synthase (flavodoxin), gene ispG (HH_0807), UniProt Q7VI04, EC 1.17.7.3
  (2E)-4-hydroxy-3-methylbut-2-enyl diphosphate + oxidized [flavodoxin] + H2O + 2 H(+) = 2-C-methyl-D-erythritol 2,4-cyclic diphosphate + reduced [flavodoxin] [RHEA:43604]
  Cofactors: [4Fe-4S] cluster
  Function: Converts 2C-methyl-D-erythritol 2,4-cyclodiphosphate (ME-2,4cPP) into 1-hydroxy-2-methyl-2-(E)-butenyl 4-diphosphate.
  Evidence for the pathway: by sequence model
Step 6 of 6: 4-hydroxy-3-methylbut-2-enyl diphosphate reductase, gene ispH (HH_0138), UniProt Q7VJV5, EC 1.17.7.4
  isopentenyl diphosphate + 2 oxidized [2Fe-2S]-[ferredoxin] + H2O = (2E)-4-hydroxy-3-methylbut-2-enyl diphosphate + 2 reduced [2Fe-2S]-[ferredoxin] + 2 H(+) [RHEA:24488]
  dimethylallyl diphosphate + 2 oxidized [2Fe-2S]-[ferredoxin] + H2O = (2E)-4-hydroxy-3-methylbut-2-enyl diphosphate + 2 reduced [2Fe-2S]-[ferredoxin] + 2 H(+) [RHEA:24825]
  Cofactors: [4Fe-4S] cluster
  Evidence for the pathway: by sequence model
